Pathway figure: Hypothetical biosynthetic pathway for lactonamycinone
Paper: Biosynthetic Investigations of Lactonamycin and Lactonamycin Z: Cloning of the Biosynthetic Gene Clusters and Discovery of an Unusual Starter Unit  . Xiujun Zhang, et al. Antimicrob Agents Chemother. 2008 Feb;52(2):574-585. PMC2224763, F5
